Hnrnpa3: innate immunity interactions
Curated in InnateDB. Organism: Mus musculus.

Eed interacts with Hnrnpa3 (physical association). coimmunoprecipitation, stem cell, embryo, PMID 24457600; affinity chromatography technology, PMID 24457600